One subsystem of OptFlux repository model iLB1027, a genome-scale metabolic model of an organism that the file does not name: 54 reactions and 14 genes.
The model file names no subsystems; reactions are grouped by the subsystem or pathway that their identifiers have in BiGG, VMH, KEGG or MetaCyc, so a group may be only a fragment of its pathway.

1. glycerol-3-phosphate: acyl-ACP acyltransferase (14:0), EC 2.3.1.15
   Myristoyl-[acyl-carrier protein] (C14:0) + Glycerol 3-phosphate -> Acyl-carrier protein + 1-Tetradecanoyl-sn-glycerol-3-phosphate  (chloroplast)
   Genes: G_311281

2. 1-Tetradecanoyl-sn-glycerol-3-phosphate O-acyltransferase (16:1(9Z)) (ACP Substrate)
   (9Z)-hexadecenoyl-[acyl-carrier protein] + 1-Tetradecanoyl-sn-glycerol-3-phosphate -> 1-Tetradecanoyl-2-9-Hexadecenoyl-sn-glycerol-3-phosphate + Acyl-carrier protein  (chloroplast)
   Genes: G_310014

3. Phosphatidate phosphatase(14:0/16:1(9Z)) chloroplast
   1-Tetradecanoyl-2-9-Hexadecenoyl-sn-glycerol-3-phosphate + H2O -> 1,2-Diacyl-sn-glycerol(14:0/16:1(9Z)) + Phosphate  (chloroplast)
   Genes: G_304892

4. 1-Tetradecanoyl-sn-glycerol-3-phosphate O-acyltransferase (16:0) (ACP Substrate)
   Palmitoy-[acyl-carrier protein] (C16:0) + 1-Tetradecanoyl-sn-glycerol-3-phosphate -> 1-Tetradecanoyl-2-Hexadecanoyl-sn-glycerol-3-phosphate + Acyl-carrier protein  (chloroplast)
   Genes: G_310014

5. Phosphatidate phosphatase(14:0/16:0) chloroplast
   1-Tetradecanoyl-2-Hexadecanoyl-sn-glycerol-3-phosphate + H2O -> 1,2-Diacyl-sn-glycerol(14:0/16:0) + Phosphate  (chloroplast)
   Genes: G_304892

6. 1-5,8,11,14,17-Eicosapentaenoyl-sn-glycerol-3-phosphate O-acyltransferase (16:1(9Z)) (ACP Substrate)
   1-5,8,11,14,17-Icosapentaenoyl-sn-glycerol-3-phosphate + (9Z)-hexadecenoyl-[acyl-carrier protein] -> 1-5,8,11,14,17-Eicosapentaenoyl-2-9-Hexadecenoyl-sn-glycerol-3-phosphate + Acyl-carrier protein  (chloroplast)
   Genes: G_310014

7. Phosphatidate phosphatase(20:5(5Z,8Z,11Z,14Z,17Z)/16:1(9Z)) chloroplast
   H2O + 1-5,8,11,14,17-Eicosapentaenoyl-2-9-Hexadecenoyl-sn-glycerol-3-phosphate -> 1,2-Diacyl-sn-glycerol(20:5(5Z,8Z,11Z,14Z,17Z)/16:1(9Z)) + Phosphate  (chloroplast)
   Genes: G_304892

8. Monogalactosyldiacylglycerol synthase(20:5(5Z,8Z,11Z,14Z,17Z)/16:1(9Z))
   1,2-Diacyl-sn-glycerol(20:5(5Z,8Z,11Z,14Z,17Z)/16:1(9Z)) + UDP-alpha-D-galactose -> 1,2-Diacyl-3-O-galactosyl-sn-glycerol(20:5(5Z,8Z,11Z,14Z,17Z)/16:1(9Z)) + H+ + UDP  (chloroplast)
   Genes: (G_304454 or G_301435) or G_309038

9. UDP-galactose-dependent DGDG synthase(20:5(5Z,8Z,11Z,14Z,17Z)/16:1(9Z))
   1,2-Diacyl-3-O-galactosyl-sn-glycerol(20:5(5Z,8Z,11Z,14Z,17Z)/16:1(9Z)) + UDP-alpha-D-galactose -> Digalactosyl-diacylglycerol(20:5(5Z,8Z,11Z,14Z,17Z)/16:1(9Z)) + H+ + UDP  (chloroplast)
   Genes: G_303718

10. Galactolipid acylhydrolase (DGDG)(20:5(5Z,8Z,11Z,14Z,17Z)/16:1(9Z))
   Digalactosyl-diacylglycerol(20:5(5Z,8Z,11Z,14Z,17Z)/16:1(9Z)) + 2 H2O -> (5Z,8Z,11Z,14Z,17Z)-eicosapentaenoic acid + 2 H+ + 3-(6-O-alpha-D-galactosyl-beta-D-Galactosyl)-sn-glycerol + (9Z)-hexadecenoate  (chloroplast)
   Genes: G_312027

11. Galactolipid galactosyltransferase(20:5(5Z,8Z,11Z,14Z,17Z)/16:2(9Z,12Z))
   1,2-Diacyl-3-O-galactosyl-sn-glycerol(20:5(5Z,8Z,11Z,14Z,17Z)/16:1(9Z)) + 1,2-Diacyl-3-O-galactosyl-sn-glycerol(20:5(5Z,8Z,11Z,14Z,17Z)/16:2(9Z,12Z)) -> Digalactosyl-diacylglycerol(20:5(5Z,8Z,11Z,14Z,17Z)/16:2(9Z,12Z)) + 1,2-Diacyl-sn-glycerol(20:5(5Z,8Z,11Z,14Z,17Z)/16:1(9Z))  (chloroplast)
   Genes: G_312047

12. Galactolipid acylhydrolase (DGDG)(20:5(5Z,8Z,11Z,14Z,17Z)/16:2(9Z,12Z))
   Digalactosyl-diacylglycerol(20:5(5Z,8Z,11Z,14Z,17Z)/16:2(9Z,12Z)) + 2 H2O -> (5Z,8Z,11Z,14Z,17Z)-eicosapentaenoic acid + 2 H+ + (9Z,12Z)-hexadecadienoate (C16:2) + 3-(6-O-alpha-D-galactosyl-beta-D-Galactosyl)-sn-glycerol  (chloroplast)
   Genes: G_312027

13. Galactolipid galactosyltransferase(20:5(5Z,8Z,11Z,14Z,17Z)/16:1(9Z))
   1,2-Diacyl-3-O-galactosyl-sn-glycerol(20:5(5Z,8Z,11Z,14Z,17Z)/16:1(9Z)) + 1,2-Diacyl-3-O-galactosyl-sn-glycerol(16:1(9Z)/16:0) -> Digalactosyl-diacylglycerol(20:5(5Z,8Z,11Z,14Z,17Z)/16:1(9Z)) + 1,2-Diacyl-sn-glycerol(16:1(9Z)/16:0)  (chloroplast)
   Genes: G_312047

14. Monogalactosyldiacylglycerol synthase(16:1(9Z)/16:0)
   UDP-alpha-D-galactose + 1,2-Diacyl-sn-glycerol(16:1(9Z)/16:0) -> H+ + UDP + 1,2-Diacyl-3-O-galactosyl-sn-glycerol(16:1(9Z)/16:0)  (chloroplast)
   Genes: (G_304454 or G_301435) or G_309038

15. Galactolipid acylhydrolase (MGDG)(16:1(9Z)/16:0)
   2 H2O + 1,2-Diacyl-3-O-galactosyl-sn-glycerol(16:1(9Z)/16:0) -> 3-beta-D-Galactosyl-sn-glycerol + Hexadecanoate (C16:0) + 2 H+ + (9Z)-hexadecenoate  (chloroplast)
   Genes: G_312027

16. Galactolipid galactosyltransferase(20:5(5Z,8Z,11Z,14Z,17Z)/16:2(9Z,12Z))
   1,2-Diacyl-3-O-galactosyl-sn-glycerol(20:5(5Z,8Z,11Z,14Z,17Z)/16:2(9Z,12Z)) + 1,2-Diacyl-3-O-galactosyl-sn-glycerol(16:1(9Z)/16:0) -> Digalactosyl-diacylglycerol(20:5(5Z,8Z,11Z,14Z,17Z)/16:2(9Z,12Z)) + 1,2-Diacyl-sn-glycerol(16:1(9Z)/16:0)  (chloroplast)
   Genes: G_312047

17. Galactolipid galactosyltransferase(20:5(5Z,8Z,11Z,14Z,17Z)/16:1(9Z))
   2 1,2-Diacyl-3-O-galactosyl-sn-glycerol(20:5(5Z,8Z,11Z,14Z,17Z)/16:1(9Z)) -> Digalactosyl-diacylglycerol(20:5(5Z,8Z,11Z,14Z,17Z)/16:1(9Z)) + 1,2-Diacyl-sn-glycerol(20:5(5Z,8Z,11Z,14Z,17Z)/16:1(9Z))  (chloroplast)
   Genes: G_312047

18. Galactolipid acylhydrolase (MGDG)(20:5(5Z,8Z,11Z,14Z,17Z)/16:1(9Z))
   1,2-Diacyl-3-O-galactosyl-sn-glycerol(20:5(5Z,8Z,11Z,14Z,17Z)/16:1(9Z)) + 2 H2O -> 3-beta-D-Galactosyl-sn-glycerol + (5Z,8Z,11Z,14Z,17Z)-eicosapentaenoic acid + 2 H+ + (9Z)-hexadecenoate  (chloroplast)
   Genes: G_312027

19. Galactolipid galactosyltransferase(20:5(5Z,8Z,11Z,14Z,17Z)/16:1(9Z))
   1,2-Diacyl-3-O-galactosyl-sn-glycerol(16:1(9Z)/16:1(9Z)) + 1,2-Diacyl-3-O-galactosyl-sn-glycerol(20:5(5Z,8Z,11Z,14Z,17Z)/16:1(9Z)) -> Digalactosyl-diacylglycerol(20:5(5Z,8Z,11Z,14Z,17Z)/16:1(9Z)) + 1,2-Diacyl-sn-glycerol(16:1(9Z)/16:1(9Z))  (chloroplast)
   Genes: G_312047

20. Monogalactosyldiacylglycerol synthase(16:1(9Z)/16:1(9Z))
   1,2-Diacyl-sn-glycerol(16:1(9Z)/16:1(9Z)) + UDP-alpha-D-galactose -> 1,2-Diacyl-3-O-galactosyl-sn-glycerol(16:1(9Z)/16:1(9Z)) + H+ + UDP  (chloroplast)
   Genes: (G_304454 or G_301435) or G_309038

21. Galactolipid galactosyltransferase(20:5(5Z,8Z,11Z,14Z,17Z)/16:2(9Z,12Z))
   1,2-Diacyl-3-O-galactosyl-sn-glycerol(16:1(9Z)/16:1(9Z)) + 1,2-Diacyl-3-O-galactosyl-sn-glycerol(20:5(5Z,8Z,11Z,14Z,17Z)/16:2(9Z,12Z)) -> 1,2-Diacyl-sn-glycerol(16:1(9Z)/16:1(9Z)) + Digalactosyl-diacylglycerol(20:5(5Z,8Z,11Z,14Z,17Z)/16:2(9Z,12Z))  (chloroplast)
   Genes: G_312047

22. Galactolipid acylhydrolase (MGDG)(16:1(9Z)/16:1(9Z))
   1,2-Diacyl-3-O-galactosyl-sn-glycerol(16:1(9Z)/16:1(9Z)) + 2 H2O -> 3-beta-D-Galactosyl-sn-glycerol + 2 H+ + 2 (9Z)-hexadecenoate  (chloroplast)
   Genes: G_312027

23. Delta-12 desaturase (16:1(9Z)/16:2(9Z,12Z))(MGDG sn-2)
   1,2-Diacyl-3-O-galactosyl-sn-glycerol(16:1(9Z)/16:1(9Z)) + 2 H+ + 2 Ferredoxin (reduced) [2Fe-2S] + Oxygen -> 2 H2O + 2 Ferredoxin (oxidized) [2Fe-2S] + 1,2-Diacyl-3-O-galactosyl-sn-glycerol(16:1(9Z)/16:2(9Z,12Z))  (chloroplast)
   Genes: G_300552

24. Galactolipid acylhydrolase (MGDG)(16:1(9Z)/16:2(9Z,12Z))
   2 H2O + 1,2-Diacyl-3-O-galactosyl-sn-glycerol(16:1(9Z)/16:2(9Z,12Z)) -> 3-beta-D-Galactosyl-sn-glycerol + 2 H+ + (9Z,12Z)-hexadecadienoate (C16:2) + (9Z)-hexadecenoate  (chloroplast)
   Genes: G_312027

25. Delta-6` desaturase (16:1(9Z)/16:3(6Z,9Z,12Z))(MGDG sn-2)
   2 H+ + 2 Ferredoxin (reduced) [2Fe-2S] + 1,2-Diacyl-3-O-galactosyl-sn-glycerol(16:1(9Z)/16:2(9Z,12Z)) + Oxygen -> 2 H2O + 2 Ferredoxin (oxidized) [2Fe-2S] + 1,2-Diacyl-3-O-galactosyl-sn-glycerol(16:1(9Z)/16:3(6Z,9Z,12Z))  (chloroplast)
   Genes: G_305685

26. Galactolipid acylhydrolase (MGDG)(16:1(9Z)/16:3(6Z,9Z,12Z))
   2 H2O + 1,2-Diacyl-3-O-galactosyl-sn-glycerol(16:1(9Z)/16:3(6Z,9Z,12Z)) -> 3-beta-D-Galactosyl-sn-glycerol + 2 H+ + (6Z,9Z,12Z)-hexadecatrienoate (C16:3) + (9Z)-hexadecenoate  (chloroplast)
   Genes: G_312027

27. Delta-12 desaturase (16:2(9Z,12Z)/16:3(6Z,9Z,12Z))(MGDG sn-1)
   2 H+ + 1,2-Diacyl-3-O-galactosyl-sn-glycerol(16:1(9Z)/16:3(6Z,9Z,12Z)) + 2 Ferredoxin (reduced) [2Fe-2S] + Oxygen -> 1,2-Diacyl-3-O-galactosyl-sn-glycerol(16:2(9Z,12Z)/16:3(6Z,9Z,12Z)) + 2 H2O + 2 Ferredoxin (oxidized) [2Fe-2S]  (chloroplast)
   Genes: G_300552

28. Galactolipid acylhydrolase (MGDG)(16:2(9Z,12Z)/16:3(6Z,9Z,12Z))
   1,2-Diacyl-3-O-galactosyl-sn-glycerol(16:2(9Z,12Z)/16:3(6Z,9Z,12Z)) + 2 H2O -> 3-beta-D-Galactosyl-sn-glycerol + 2 H+ + (9Z,12Z)-hexadecadienoate (C16:2) + (6Z,9Z,12Z)-hexadecatrienoate (C16:3)  (chloroplast)
   Genes: G_312027

29. Delta-12 desaturase (20:5(5Z,8Z,11Z,14Z,17Z)/16:2(9Z,12Z))(MGDG sn-2)
   1,2-Diacyl-3-O-galactosyl-sn-glycerol(20:5(5Z,8Z,11Z,14Z,17Z)/16:1(9Z)) + 2 H+ + 2 Ferredoxin (reduced) [2Fe-2S] + Oxygen -> 2 H2O + 2 Ferredoxin (oxidized) [2Fe-2S] + 1,2-Diacyl-3-O-galactosyl-sn-glycerol(20:5(5Z,8Z,11Z,14Z,17Z)/16:2(9Z,12Z))  (chloroplast)
   Genes: G_300552

30. UDP-galactose-dependent DGDG synthase(20:5(5Z,8Z,11Z,14Z,17Z)/16:2(9Z,12Z))
   1,2-Diacyl-3-O-galactosyl-sn-glycerol(20:5(5Z,8Z,11Z,14Z,17Z)/16:2(9Z,12Z)) + UDP-alpha-D-galactose -> Digalactosyl-diacylglycerol(20:5(5Z,8Z,11Z,14Z,17Z)/16:2(9Z,12Z)) + H+ + UDP  (chloroplast)
   Genes: G_303718

31. Delta-6` desaturase (20:5(5Z,8Z,11Z,14Z,17Z)/16:3(6Z,9Z,12Z))(MGDG sn-2)
   2 H+ + 1,2-Diacyl-3-O-galactosyl-sn-glycerol(20:5(5Z,8Z,11Z,14Z,17Z)/16:2(9Z,12Z)) + 2 Ferredoxin (reduced) [2Fe-2S] + Oxygen -> 2 H2O + 2 Ferredoxin (oxidized) [2Fe-2S] + 1,2-Diacyl-3-O-galactosyl-sn-glycerol(20:5(5Z,8Z,11Z,14Z,17Z)/16:3(6Z,9Z,12Z))  (chloroplast)
   Genes: G_305685

32. Galactolipid acylhydrolase (MGDG)(20:5(5Z,8Z,11Z,14Z,17Z)/16:3(6Z,9Z,12Z))
   2 H2O + 1,2-Diacyl-3-O-galactosyl-sn-glycerol(20:5(5Z,8Z,11Z,14Z,17Z)/16:3(6Z,9Z,12Z)) -> 3-beta-D-Galactosyl-sn-glycerol + (5Z,8Z,11Z,14Z,17Z)-eicosapentaenoic acid + 2 H+ + (6Z,9Z,12Z)-hexadecatrienoate (C16:3)  (chloroplast)
   Genes: G_312027

33. Delta-15 desaturase (20:5(5Z,8Z,11Z,14Z,17Z)/16:4(6Z,9Z,12Z,15Z))(MGDG sn-2)
   2 H+ + 2 Ferredoxin (reduced) [2Fe-2S] + 1,2-Diacyl-3-O-galactosyl-sn-glycerol(20:5(5Z,8Z,11Z,14Z,17Z)/16:3(6Z,9Z,12Z)) + Oxygen -> 1,2-Diacyl-3-O-galactosyl-sn-glycerol(20:5(5Z,8Z,11Z,14Z,17Z)/16:4(6Z,9Z,12Z,15Z)) + 2 H2O + 2 Ferredoxin (oxidized) [2Fe-2S]  (chloroplast)
   Genes: G_304228

34. Galactolipid acylhydrolase (MGDG)(20:5(5Z,8Z,11Z,14Z,17Z)/16:4(6Z,9Z,12Z,15Z))
   1,2-Diacyl-3-O-galactosyl-sn-glycerol(20:5(5Z,8Z,11Z,14Z,17Z)/16:4(6Z,9Z,12Z,15Z)) + 2 H2O -> 3-beta-D-Galactosyl-sn-glycerol + (5Z,8Z,11Z,14Z,17Z)-eicosapentaenoic acid + 2 H+ + (6Z,9Z,12Z,15Z)-hexadecatetraenoate (C16:4)  (chloroplast)
   Genes: G_312027

35. Galactolipid acylhydrolase (MGDG)(20:5(5Z,8Z,11Z,14Z,17Z)/16:2(9Z,12Z))
   2 H2O + 1,2-Diacyl-3-O-galactosyl-sn-glycerol(20:5(5Z,8Z,11Z,14Z,17Z)/16:2(9Z,12Z)) -> 3-beta-D-Galactosyl-sn-glycerol + (5Z,8Z,11Z,14Z,17Z)-eicosapentaenoic acid + 2 H+ + (9Z,12Z)-hexadecadienoate (C16:2)  (chloroplast)
   Genes: G_312027

36. glycerol-3-phosphate: acyl-ACP acyltransferase (16:1(9Z))
   Glycerol 3-phosphate + (9Z)-hexadecenoyl-[acyl-carrier protein] -> 1-9-Hexadecenoyl-sn-glycerol-3-phosphate + Acyl-carrier protein  (chloroplast)
   Genes: G_311281

37. 1-9-hexadecenoyl-sn-glycerol-3-phosphate O-acyltransferase (18:1(9Z)) (ACP Substrate)
   1-9-Hexadecenoyl-sn-glycerol-3-phosphate + (9Z)-octadecenoyl-[acyl-carrier-protein] -> Acyl-carrier protein + 1-9-hexadecenoyl-2-9-octadecenoyl-sn-glycerol-3-phosphate  (chloroplast)
   Genes: G_310014

38. 1-9-Hexadecenoyl-sn-glycerol-3-phosphate O-acyltransferase (16:0) (ACP Substrate)
   Palmitoy-[acyl-carrier protein] (C16:0) + 1-9-Hexadecenoyl-sn-glycerol-3-phosphate -> 1-9-Hexadecenoyl-2-Hexadecanoyl-sn-glycerol-3-phosphate + Acyl-carrier protein  (chloroplast)
   Genes: G_310014

39. CDP-diacylglycerol synthase (16:1(9Z)/16:0) chloroplast
   1-9-Hexadecenoyl-2-Hexadecanoyl-sn-glycerol-3-phosphate + H+ + CTP -> Diphosphate + CDP-1,2-diacyl-sn-glycerol(16:1(9Z)/16:0)  (chloroplast)
   Genes: G_304481

40. Phosphatidate phosphatase(16:1(9Z)/16:0) chloroplast
   1-9-Hexadecenoyl-2-Hexadecanoyl-sn-glycerol-3-phosphate + H2O -> 1,2-Diacyl-sn-glycerol(16:1(9Z)/16:0) + Phosphate  (chloroplast)
   Genes: G_304892

41. 1-9-Hexadecenoyl-sn-glycerol-3-phosphate O-acyltransferase (16:1(9Z)) (ACP Substrate)
   (9Z)-hexadecenoyl-[acyl-carrier protein] + 1-9-Hexadecenoyl-sn-glycerol-3-phosphate -> 1-9-Hexadecenoyl-2-9-Hexadecenoyl-sn-glycerol-3-phosphate + Acyl-carrier protein  (chloroplast)
   Genes: G_310014

42. Phosphatidate phosphatase(16:1(9Z)/16:1(9Z)) chloroplast
   1-9-Hexadecenoyl-2-9-Hexadecenoyl-sn-glycerol-3-phosphate + H2O -> 1,2-Diacyl-sn-glycerol(16:1(9Z)/16:1(9Z)) + Phosphate  (chloroplast)
   Genes: G_304892

43. Monogalactosyldiacylglycerol synthase(18:0/16:1(9Z))
   UDP-alpha-D-galactose + 1,2-Diacyl-sn-glycerol(18:0/16:1(9Z)) -> 1,2-Diacyl-3-O-galactosyl-sn-glycerol(18:0/16:1(9Z)) + H+ + UDP  (chloroplast)
   Genes: (G_304454 or G_301435) or G_309038

44. Delta-12 desaturase (18:0/16:2(9Z,12Z))(MGDG sn-2)
   1,2-Diacyl-3-O-galactosyl-sn-glycerol(18:0/16:1(9Z)) + 2 H+ + 2 Ferredoxin (reduced) [2Fe-2S] + Oxygen -> 2 H2O + 2 Ferredoxin (oxidized) [2Fe-2S] + 1,2-Diacyl-3-O-galactosyl-sn-glycerol(18:0/16:2(9Z,12Z))  (chloroplast)
   Genes: G_300552

45. Delta-6 desaturase (18:0/16:3(6Z,9Z,12Z))(MGDG sn-2)
   2 H+ + 1,2-Diacyl-3-O-galactosyl-sn-glycerol(18:0/16:2(9Z,12Z)) + 2 Ferredoxin (reduced) [2Fe-2S] + Oxygen -> 2 H2O + 2 Ferredoxin (oxidized) [2Fe-2S] + 1,2-Diacyl-3-O-galactosyl-sn-glycerol(18:0/16:3(6Z,9Z,12Z))  (chloroplast)
   Genes: G_305685

46. Galactolipid acylhydrolase (MGDG)(18:0/16:3(6Z,9Z,12Z))
   2 H2O + 1,2-Diacyl-3-O-galactosyl-sn-glycerol(18:0/16:3(6Z,9Z,12Z)) -> 3-beta-D-Galactosyl-sn-glycerol + 2 H+ + (6Z,9Z,12Z)-hexadecatrienoate (C16:3) + Octadecanoate (C18:0)  (chloroplast)
   Genes: G_312027

47. Galactolipid acylhydrolase (MGDG)(18:0/16:1(9Z))
   1,2-Diacyl-3-O-galactosyl-sn-glycerol(18:0/16:1(9Z)) + 2 H2O -> 3-beta-D-Galactosyl-sn-glycerol + 2 H+ + (9Z)-hexadecenoate + Octadecanoate (C18:0)  (chloroplast)
   Genes: G_312027

48. 1-octadecanoyl-sn-glycerol-3-phosphate O-acyltransferase (16:1(9Z)) (ACP Substrate)
   (9Z)-hexadecenoyl-[acyl-carrier protein] + 1-Octadecanoyl-sn-glycerol-3-phosphate -> Acyl-carrier protein + 1-octadecanoyl-2-9-hexadecenoyl-sn-glycerol-3-phosphate  (chloroplast)
   Genes: G_310014

49. 1-5,8,11,14,17-Eicosapentaenoyl-sn-glycerol-3-phosphate O-acyltransferase (16:0) (ACP Substrate)
   Palmitoy-[acyl-carrier protein] (C16:0) + 1-5,8,11,14,17-Icosapentaenoyl-sn-glycerol-3-phosphate -> Acyl-carrier protein + 1-5,8,11,14,17-Eicosapentaenoyl-2-Hexadecanoyl-sn-glycerol-3-phosphate  (chloroplast)
   Genes: G_310014

50. Phosphatidate phosphatase(20:5(5Z,8Z,11Z,14Z,17Z)/16:0) chloroplast
   H2O + 1-5,8,11,14,17-Eicosapentaenoyl-2-Hexadecanoyl-sn-glycerol-3-phosphate -> 1,2-Diacyl-sn-glycerol(20:5(5Z,8Z,11Z,14Z,17Z)/16:0) + Phosphate  (chloroplast)
   Genes: G_304892

51. CDP-diacylglycerol synthase (20:5(5Z,8Z,11Z,14Z,17Z)/16:0) chloroplast
   H+ + CTP + 1-5,8,11,14,17-Eicosapentaenoyl-2-Hexadecanoyl-sn-glycerol-3-phosphate -> Diphosphate + CDP-1,2-diacyl-sn-glycerol(20:5(5Z,8Z,11Z,14Z,17Z)/16:0)  (chloroplast)
   Genes: G_304481

52. Glycerol-3-digalactose galactohydrolase
   3-(6-O-alpha-D-galactosyl-beta-D-Galactosyl)-sn-glycerol + H2O -> 3-beta-D-Galactosyl-sn-glycerol + D-Galactose  (cytoplasm)
   Genes: G_301235

53. Monogalactosyldiacylglycerol synthase(16:1(9Z)/18:1(9Z))
   UDP-alpha-D-galactose + 1,2-Diacyl-sn-glycerol(16:1(9Z)/18:1(9Z)) -> H+ + UDP + 1,2-Diacyl-3-O-galactosyl-sn-glycerol(16:1(9Z)/18:1(9Z))  (chloroplast)
   Genes: (G_304454 or G_301435) or G_309038

54. Galactolipid acylhydrolase (MGDG)(16:1(9Z)/18:1(9Z))
   2 H2O + 1,2-Diacyl-3-O-galactosyl-sn-glycerol(16:1(9Z)/18:1(9Z)) -> 3-beta-D-Galactosyl-sn-glycerol + (9Z)-octadecenoic acid (C18:1) + 2 H+ + (9Z)-hexadecenoate  (chloroplast)
   Genes: G_312027

Subsystem: Galactoglycerolipid metabolism